Ligand: CLU
Organism: Homo sapiens
Protein name: Clusterin

Receptors in cell-cell communication lists:
- TREM2 (Triggering receptor expressed on myeloid cells 2): listed by Cellinker (via LIANA), ConnectomeDB2025, NicheNet v2; PMID 27477018
- LRP2 (Low-density lipoprotein receptor-related protein 2): listed by ConnectomeDB2025, NicheNet v2; PMID 11772027, 7768901
- TREM2+TYROBP: listed by CellPhoneDB v5, OmniPath ligrecextra; ligand-receptor; PMID 27477014
- LRP8 (Low-density lipoprotein receptor-related protein 8): listed by ConnectomeDB2025; inferred from the human pair; PMID 24381170
- PLXNA4 (Plexin-A4): listed by ConnectomeDB2025; inferred from the human pair; PMID 27378688
- VLDLR (Very low-density lipoprotein receptor): listed by ConnectomeDB2025; inferred from the human pair; PMID 24381170